Organism: Enterobacter agglomerans (Erwinia herbicola) (Pantoea agglomerans)

Member: Dapdiamide synthesis protein DdaC, gene ddaC, UniProt E2JA28, EC 1.-.-.-
  Cofactors: Fe(2+)
  Function: Involved in dapdiamide antibiotics biosynthesis. Catalyzes the alpha-ketoglutarate-dependent epoxidation of the covalently bound N-beta-fumaramoyl-DAP-S-DdaD to generate N-beta-epoxysuccinamoyl-DAP in thioester linkage to DdaD.
  Evidence for the pathway: experimental (PMID:20945916)
Member: Dapdiamide synthesis protein DdaD, gene ddaD, UniProt E2JA29
  Cofactors: pantetheine 4'-phosphate
  Function: Involved in dapdiamide antibiotics biosynthesis. Activates and sequesters N-beta-fumaramoyl-DAP as a covalently tethered thioester for subsequent oxidative modification of the fumaramoyl group.
  Evidence for the pathway: experimental (PMID:20945916)
Member: Dapdiamide A synthase, gene ddaF, UniProt E2JA31, EC 6.3.2.47
  3-[[[(2R,3R)-3-carboxyoxiran-2-yl]carbonyl]amino]-L-alanine + L-valine + ATP = dapdiamide E + ADP + phosphate + H(+) [RHEA:45080] PMID:20945916
  N(3)-fumaramoyl-(S)-2,3-diaminopropanoate + L-valine + ATP = dapdiamide A + ADP + phosphate + H(+) [RHEA:44344] PMID:19807062
  N(3)-fumaramoyl-(S)-2,3-diaminopropanoate + L-isoleucine + ATP = dapdiamide B + ADP + phosphate + H(+) [RHEA:44348] PMID:19807062
  N(3)-fumaramoyl-(S)-2,3-diaminopropanoate + L-leucine + ATP = dapdiamide C + ADP + phosphate + H(+) [RHEA:44352] PMID:19807062
  Cofactors: Mg(2+), Mn(2+)
  Function: Involved in dapdiamide antibiotics biosynthesis (PubMed:19807062, PubMed:20945916). Ligates N-beta-fumaramoyl-DAP and valine, isoleucine or leucine to form dapdiamides A, B or C, respectively (PubMed:19807062). Also ligates N-beta-epoxysuccinamoyl-DAP and valine to form dapdiamide E (PubMed:20945916).
  Evidence for the pathway: experimental (PMID:19807062, PMID:20945916)
Member: Fumarate--(S)-2,3-diaminopropanoate ligase, gene ddaG, UniProt E2JA32, EC 6.3.2.46
  (S)-2,3-diaminopropanoate + fumarate + ATP = N(3)-fumaroyl-(S)-2,3-diaminopropanoate + AMP + diphosphate [RHEA:44340] PMID:19807062
  Evidence for the pathway: experimental (PMID:19807062)

Pathway: Antibiotic biosynthesis in Enterobacter agglomerans (Erwinia herbicola) (Pantoea agglomerans).
